diethyl phthalate (part 5 of 7)
Mus musculus, Comparative Toxicogenomics Database, MeSH C007379

- [diethyl phthalate co-treated with Diethylhexyl Phthalate co-treated with diisononyl phthalate co-treated with Dibutyl Phthalate co-treated with diisobutyl phthalate co-treated with butylbenzyl phthalate] affects the expression of NSG1 mRNA (PMID 39150890)
- [diethyl phthalate co-treated with Diethylhexyl Phthalate co-treated with diisononyl phthalate co-treated with Dibutyl Phthalate co-treated with diisobutyl phthalate co-treated with butylbenzyl phthalate] affects the expression of NTN4 mRNA (PMID 39150890)
- [diethyl phthalate co-treated with Diethylhexyl Phthalate co-treated with diisononyl phthalate co-treated with Dibutyl Phthalate co-treated with diisobutyl phthalate co-treated with butylbenzyl phthalate] affects the expression of NUP210 mRNA (PMID 39150890)
- [diethyl phthalate co-treated with Diethylhexyl Phthalate co-treated with diisononyl phthalate co-treated with Dibutyl Phthalate co-treated with diisobutyl phthalate co-treated with butylbenzyl phthalate] affects the expression of NXF3 mRNA (PMID 39150890)
- [bisphenol A co-treated with Diethylhexyl Phthalate co-treated with diethyl phthalate co-treated with diisononyl phthalate co-treated with di-n-octyl phthalate co-treated with Dibutyl Phthalate co-treated with butylbenzyl phthalate co-treated with diisodecyl phthalate] results in decreased expression of OCLN protein (PMID 37364641)
- [diethyl phthalate co-treated with Diethylhexyl Phthalate co-treated with diisononyl phthalate co-treated with Dibutyl Phthalate co-treated with diisobutyl phthalate co-treated with butylbenzyl phthalate] affects the expression of OLFML3 mRNA (PMID 39150890)
- [diethyl phthalate co-treated with Diethylhexyl Phthalate co-treated with diisononyl phthalate co-treated with Dibutyl Phthalate co-treated with diisobutyl phthalate co-treated with butylbenzyl phthalate] affects the expression of OPRL1 mRNA (PMID 39150890)
- [diethyl phthalate co-treated with Diethylhexyl Phthalate co-treated with diisononyl phthalate co-treated with Dibutyl Phthalate co-treated with diisobutyl phthalate co-treated with butylbenzyl phthalate] affects the expression of OR5M3B mRNA (PMID 39150890)
- [diethyl phthalate co-treated with Diethylhexyl Phthalate co-treated with diisononyl phthalate co-treated with Dibutyl Phthalate co-treated with diisobutyl phthalate co-treated with butylbenzyl phthalate] affects the expression of OR6C69B mRNA (PMID 39150890)
- [diethyl phthalate co-treated with Diethylhexyl Phthalate co-treated with diisononyl phthalate co-treated with Dibutyl Phthalate co-treated with diisobutyl phthalate co-treated with butylbenzyl phthalate] affects the expression of OSGIN2 mRNA (PMID 39150890)
- [diethyl phthalate co-treated with Dibutyl Phthalate co-treated with butylbenzyl phthalate co-treated with diisodecyl phthalate co-treated with bis(2-propylheptyl)phthalate co-treated with bisphenol A co-treated with 3,5,6-trichloro-2-pyridinol co-treated with 3-phenoxybenzoic acid co-treated with Dichlorodiphenyl Dichloroethylene] results in increased expression of OXT mRNA (PMID 32518293)
- [diethyl phthalate co-treated with Dibutyl Phthalate co-treated with butylbenzyl phthalate co-treated with diisodecyl phthalate co-treated with bis(2-propylheptyl)phthalate co-treated with bisphenol A co-treated with 3,5,6-trichloro-2-pyridinol co-treated with 3-phenoxybenzoic acid co-treated with Dichlorodiphenyl Dichloroethylene] results in increased expression of OXTR mRNA (PMID 32518293)
- [diethyl phthalate co-treated with Diethylhexyl Phthalate co-treated with diisononyl phthalate co-treated with Dibutyl Phthalate co-treated with diisobutyl phthalate co-treated with butylbenzyl phthalate] affects the expression of P4HA2 mRNA (PMID 39150890)
- [diethyl phthalate co-treated with Diethylhexyl Phthalate co-treated with diisononyl phthalate co-treated with Dibutyl Phthalate co-treated with diisobutyl phthalate co-treated with butylbenzyl phthalate] affects the expression of PALMD mRNA (PMID 39150890)
- [diethyl phthalate co-treated with Diethylhexyl Phthalate co-treated with diisononyl phthalate co-treated with Dibutyl Phthalate co-treated with diisobutyl phthalate co-treated with butylbenzyl phthalate] affects the expression of PAPSS2 mRNA (PMID 39150890)
- diethyl phthalate results in increased expression of and results in increased cleavage of PARP1 protein (PMID 37942807)
- [diethyl phthalate co-treated with Diethylhexyl Phthalate co-treated with diisononyl phthalate co-treated with Dibutyl Phthalate co-treated with diisobutyl phthalate co-treated with butylbenzyl phthalate] results in increased expression of PBX3 mRNA (PMID 40323316)
- [diethyl phthalate co-treated with Diethylhexyl Phthalate co-treated with diisononyl phthalate co-treated with Dibutyl Phthalate co-treated with diisobutyl phthalate co-treated with butylbenzyl phthalate] affects the expression of PCCA mRNA (PMID 39150890)
- [diethyl phthalate co-treated with Diethylhexyl Phthalate co-treated with diisononyl phthalate co-treated with Dibutyl Phthalate co-treated with diisobutyl phthalate co-treated with butylbenzyl phthalate] affects the expression of PCDHGA11 mRNA (PMID 39150890)
- [bisphenol A co-treated with Diethylhexyl Phthalate co-treated with Dibutyl Phthalate co-treated with butylbenzyl phthalate co-treated with diethyl phthalate co-treated with di-n-octyl phthalate co-treated with diisodecyl phthalate co-treated with diisononyl phthalate] results in increased expression of PCK1 mRNA (PMID 35739755)
- [diethyl phthalate co-treated with Diethylhexyl Phthalate co-treated with diisononyl phthalate co-treated with Dibutyl Phthalate co-treated with diisobutyl phthalate co-treated with butylbenzyl phthalate] affects the expression of PCSK1N mRNA (PMID 39150890)
- [diethyl phthalate co-treated with Diethylhexyl Phthalate co-treated with diisononyl phthalate co-treated with Dibutyl Phthalate co-treated with diisobutyl phthalate co-treated with butylbenzyl phthalate] affects the expression of PCSK2 mRNA (PMID 39150890)
- [diethyl phthalate co-treated with Diethylhexyl Phthalate co-treated with diisononyl phthalate co-treated with Dibutyl Phthalate co-treated with diisobutyl phthalate co-treated with butylbenzyl phthalate] affects the expression of PCSK5 mRNA (PMID 39150890)
- [diethyl phthalate co-treated with Diethylhexyl Phthalate co-treated with Dibutyl Phthalate co-treated with diisobutyl phthalate co-treated with diisononyl phthalate co-treated with butylbenzyl phthalate] results in decreased secretion of PCSK9 protein (PMID 38954831)
- [diethyl phthalate co-treated with Diethylhexyl Phthalate co-treated with diisononyl phthalate co-treated with Dibutyl Phthalate co-treated with diisobutyl phthalate co-treated with butylbenzyl phthalate] affects the expression of PCYT1A mRNA (PMID 39150890)
- [diethyl phthalate co-treated with Diethylhexyl Phthalate co-treated with diisononyl phthalate co-treated with Dibutyl Phthalate co-treated with diisobutyl phthalate co-treated with butylbenzyl phthalate] affects the expression of PDE1B mRNA (PMID 39150890)
- [diethyl phthalate co-treated with Diethylhexyl Phthalate co-treated with diisononyl phthalate co-treated with Dibutyl Phthalate co-treated with diisobutyl phthalate co-treated with butylbenzyl phthalate] affects the expression of PDE3A mRNA (PMID 39150890)
- [diethyl phthalate co-treated with Diethylhexyl Phthalate co-treated with diisononyl phthalate co-treated with Dibutyl Phthalate co-treated with diisobutyl phthalate co-treated with butylbenzyl phthalate] affects the expression of PDE3B mRNA (PMID 39150890)
- [diethyl phthalate co-treated with Diethylhexyl Phthalate co-treated with diisononyl phthalate co-treated with Dibutyl Phthalate co-treated with diisobutyl phthalate co-treated with butylbenzyl phthalate] affects the expression of PDE4B mRNA (PMID 39150890)
- [diethyl phthalate co-treated with Diethylhexyl Phthalate co-treated with diisononyl phthalate co-treated with Dibutyl Phthalate co-treated with diisobutyl phthalate co-treated with butylbenzyl phthalate] affects the expression of PDE4D mRNA (PMID 39150890)
- [diethyl phthalate co-treated with Diethylhexyl Phthalate co-treated with Dibutyl Phthalate co-treated with diisobutyl phthalate co-treated with diisononyl phthalate co-treated with butylbenzyl phthalate] results in increased secretion of PDGFB protein (PMID 38954831)
- [diethyl phthalate co-treated with Diethylhexyl Phthalate co-treated with diisononyl phthalate co-treated with Dibutyl Phthalate co-treated with diisobutyl phthalate co-treated with butylbenzyl phthalate] affects the expression of PDGFC mRNA (PMID 39150890)
- diethyl phthalate affects the expression of and affects the phosphorylation of PDK1 protein (PMID 32129097)
- [bisphenol A co-treated with Diethylhexyl Phthalate co-treated with diethyl phthalate co-treated with diisononyl phthalate co-treated with di-n-octyl phthalate co-treated with Dibutyl Phthalate co-treated with butylbenzyl phthalate co-treated with diisodecyl phthalate] results in decreased expression of PDK3 mRNA (PMID 37364641)
- [bisphenol A co-treated with Diethylhexyl Phthalate co-treated with diethyl phthalate co-treated with diisononyl phthalate co-treated with di-n-octyl phthalate co-treated with Dibutyl Phthalate co-treated with butylbenzyl phthalate co-treated with diisodecyl phthalate] results in decreased expression of PDK4 mRNA (PMID 37364641)
- [diethyl phthalate co-treated with Diethylhexyl Phthalate co-treated with diisononyl phthalate co-treated with Dibutyl Phthalate co-treated with diisobutyl phthalate co-treated with butylbenzyl phthalate] results in increased expression of PDK4 mRNA (PMID 39150890)
- [diethyl phthalate co-treated with Diethylhexyl Phthalate co-treated with diisononyl phthalate co-treated with Dibutyl Phthalate co-treated with diisobutyl phthalate co-treated with butylbenzyl phthalate] affects the expression of PDZRN3 mRNA (PMID 39150890)
- [diethyl phthalate co-treated with Diethylhexyl Phthalate co-treated with diisononyl phthalate co-treated with Dibutyl Phthalate co-treated with diisobutyl phthalate co-treated with butylbenzyl phthalate] affects the expression of PEG13 mRNA (PMID 39150890)
- [diethyl phthalate co-treated with Diethylhexyl Phthalate co-treated with diisononyl phthalate co-treated with Dibutyl Phthalate co-treated with diisobutyl phthalate co-treated with butylbenzyl phthalate] affects the expression of PER1 mRNA (PMID 39150890)
- [diethyl phthalate co-treated with Diethylhexyl Phthalate co-treated with diisononyl phthalate co-treated with Dibutyl Phthalate co-treated with diisobutyl phthalate co-treated with butylbenzyl phthalate] affects the expression of PEX5L mRNA (PMID 39150890)
- [bisphenol A co-treated with Diethylhexyl Phthalate co-treated with diethyl phthalate co-treated with diisononyl phthalate co-treated with di-n-octyl phthalate co-treated with Dibutyl Phthalate co-treated with butylbenzyl phthalate co-treated with diisodecyl phthalate] results in decreased expression of PFKP mRNA (PMID 37364641)
- [diethyl phthalate co-treated with Diethylhexyl Phthalate co-treated with diisononyl phthalate co-treated with Dibutyl Phthalate co-treated with diisobutyl phthalate co-treated with butylbenzyl phthalate] affects the expression of PFN2 mRNA (PMID 39150890)
- [bisphenol A co-treated with Diethylhexyl Phthalate co-treated with diethyl phthalate co-treated with diisononyl phthalate co-treated with di-n-octyl phthalate co-treated with Dibutyl Phthalate co-treated with butylbenzyl phthalate co-treated with diisodecyl phthalate] results in decreased expression of PGAM1 mRNA (PMID 37364641)
- [diethyl phthalate co-treated with Diethylhexyl Phthalate co-treated with diisononyl phthalate co-treated with Dibutyl Phthalate co-treated with diisobutyl phthalate co-treated with butylbenzyl phthalate] affects the expression of PHOSPHO1 mRNA (PMID 39150890)
- [diethyl phthalate co-treated with Diethylhexyl Phthalate co-treated with diisononyl phthalate co-treated with Dibutyl Phthalate co-treated with diisobutyl phthalate co-treated with butylbenzyl phthalate] affects the expression of PHTF1 mRNA (PMID 39150890)
- [bisphenol A co-treated with Diethylhexyl Phthalate co-treated with Dibutyl Phthalate co-treated with butylbenzyl phthalate co-treated with diethyl phthalate co-treated with di-n-octyl phthalate co-treated with diisodecyl phthalate co-treated with diisononyl phthalate] results in increased expression of PIK3R1 protein (PMID 35739755)
- [bisphenol A co-treated with Diethylhexyl Phthalate co-treated with diethyl phthalate co-treated with diisononyl phthalate co-treated with di-n-octyl phthalate co-treated with Dibutyl Phthalate co-treated with butylbenzyl phthalate co-treated with diisodecyl phthalate] results in increased expression of PIK3R1 protein (PMID 37364641)
- diethyl phthalate results in decreased expression of and results in decreased phosphorylation of PIK3R1 protein (PMID 32129097)
- [diethyl phthalate co-treated with Diethylhexyl Phthalate co-treated with diisononyl phthalate co-treated with Dibutyl Phthalate co-treated with diisobutyl phthalate co-treated with butylbenzyl phthalate] affects the expression of PLAU mRNA (PMID 39150890)
- [diethyl phthalate co-treated with Diethylhexyl Phthalate co-treated with diisononyl phthalate co-treated with Dibutyl Phthalate co-treated with diisobutyl phthalate co-treated with butylbenzyl phthalate] affects the expression of PLCL2 mRNA (PMID 39150890)
- [diethyl phthalate co-treated with Dibutyl Phthalate co-treated with diisobutyl phthalate co-treated with Diethylhexyl Phthalate co-treated with butylbenzyl phthalate co-treated with diisononyl phthalate] results in increased expression of PLIN1 mRNA (PMID 37021957)
- [diethyl phthalate co-treated with Diethylhexyl Phthalate co-treated with diisononyl phthalate co-treated with Dibutyl Phthalate co-treated with diisobutyl phthalate co-treated with butylbenzyl phthalate] results in increased expression of PLIN1 mRNA (PMID 39150890)
- [diethyl phthalate co-treated with Diethylhexyl Phthalate co-treated with diisononyl phthalate co-treated with Dibutyl Phthalate co-treated with diisobutyl phthalate co-treated with butylbenzyl phthalate] affects the expression of PLIN2 mRNA (PMID 39150890)
- [diethyl phthalate co-treated with Diethylhexyl Phthalate co-treated with diisononyl phthalate co-treated with Dibutyl Phthalate co-treated with diisobutyl phthalate co-treated with butylbenzyl phthalate] affects the expression of PLIN5 mRNA (PMID 39150890)
- [diethyl phthalate co-treated with Diethylhexyl Phthalate co-treated with diisononyl phthalate co-treated with Dibutyl Phthalate co-treated with diisobutyl phthalate co-treated with butylbenzyl phthalate] affects the expression of PLPP3 mRNA (PMID 39150890)
- [diethyl phthalate co-treated with Diethylhexyl Phthalate co-treated with diisononyl phthalate co-treated with Dibutyl Phthalate co-treated with diisobutyl phthalate co-treated with butylbenzyl phthalate] affects the expression of PLPP7 mRNA (PMID 39150890)
- [diethyl phthalate co-treated with Diethylhexyl Phthalate co-treated with diisononyl phthalate co-treated with Dibutyl Phthalate co-treated with diisobutyl phthalate co-treated with butylbenzyl phthalate] results in increased expression of PLTP mRNA (PMID 39150890)
- [diethyl phthalate co-treated with Diethylhexyl Phthalate co-treated with diisononyl phthalate co-treated with Dibutyl Phthalate co-treated with diisobutyl phthalate co-treated with butylbenzyl phthalate] affects the expression of PLXNC1 mRNA (PMID 39150890)
- [diethyl phthalate co-treated with Diethylhexyl Phthalate co-treated with Dibutyl Phthalate co-treated with diisononyl phthalate co-treated with diisobutyl phthalate co-treated with butylbenzyl phthalate] results in decreased expression of PPARA mRNA (PMID 28013214)
- [diethyl phthalate co-treated with Dibutyl Phthalate co-treated with diisobutyl phthalate co-treated with Diethylhexyl Phthalate co-treated with butylbenzyl phthalate co-treated with diisononyl phthalate] results in decreased expression of PPARGC1A mRNA (PMID 37021957)
- [diethyl phthalate co-treated with Diethylhexyl Phthalate co-treated with diisononyl phthalate co-treated with Dibutyl Phthalate co-treated with diisobutyl phthalate co-treated with butylbenzyl phthalate] affects the expression of PRDM1 mRNA (PMID 39150890)
- [diethyl phthalate co-treated with Diethylhexyl Phthalate co-treated with diisononyl phthalate co-treated with Dibutyl Phthalate co-treated with diisobutyl phthalate co-treated with butylbenzyl phthalate] affects the expression of PRKAR2B mRNA (PMID 39150890)
- [diethyl phthalate co-treated with Diethylhexyl Phthalate co-treated with diisononyl phthalate co-treated with Dibutyl Phthalate co-treated with diisobutyl phthalate co-treated with butylbenzyl phthalate] affects the expression of PROCR mRNA (PMID 39150890)
- [diethyl phthalate co-treated with Diethylhexyl Phthalate co-treated with diisononyl phthalate co-treated with Dibutyl Phthalate co-treated with diisobutyl phthalate co-treated with butylbenzyl phthalate] affects the expression of PRSS23 mRNA (PMID 39150890)
- [diethyl phthalate co-treated with Diethylhexyl Phthalate co-treated with diisononyl phthalate co-treated with Dibutyl Phthalate co-treated with diisobutyl phthalate co-treated with butylbenzyl phthalate] affects the expression of PRXL2A mRNA (PMID 39150890)
- [diethyl phthalate co-treated with Diethylhexyl Phthalate co-treated with diisononyl phthalate co-treated with Dibutyl Phthalate co-treated with diisobutyl phthalate co-treated with butylbenzyl phthalate] affects the expression of PTGER2 mRNA (PMID 39150890)
- [diethyl phthalate co-treated with Diethylhexyl Phthalate co-treated with diisononyl phthalate co-treated with Dibutyl Phthalate co-treated with diisobutyl phthalate co-treated with butylbenzyl phthalate] affects the expression of PTGS2 mRNA (PMID 39150890)
- [bisphenol A co-treated with Diethylhexyl Phthalate co-treated with diethyl phthalate co-treated with diisononyl phthalate co-treated with di-n-octyl phthalate co-treated with Dibutyl Phthalate co-treated with butylbenzyl phthalate co-treated with diisodecyl phthalate] results in decreased expression of PTK2 protein (PMID 37364641)
- [diethyl phthalate co-treated with Diethylhexyl Phthalate co-treated with diisononyl phthalate co-treated with Dibutyl Phthalate co-treated with diisobutyl phthalate co-treated with butylbenzyl phthalate] affects the expression of PTPN5 mRNA (PMID 39150890)
- [diethyl phthalate co-treated with Diethylhexyl Phthalate co-treated with diisononyl phthalate co-treated with Dibutyl Phthalate co-treated with diisobutyl phthalate co-treated with butylbenzyl phthalate] affects the expression of PTPRN mRNA (PMID 39150890)
- [diethyl phthalate co-treated with Diethylhexyl Phthalate co-treated with Dibutyl Phthalate co-treated with diisobutyl phthalate co-treated with diisononyl phthalate co-treated with butylbenzyl phthalate] results in decreased secretion of PTX3 protein (PMID 38954831)
- [diethyl phthalate co-treated with Diethylhexyl Phthalate co-treated with diisononyl phthalate co-treated with Dibutyl Phthalate co-treated with diisobutyl phthalate co-treated with butylbenzyl phthalate] affects the expression of RALGDS mRNA (PMID 39150890)
- [diethyl phthalate co-treated with Diethylhexyl Phthalate co-treated with diisononyl phthalate co-treated with Dibutyl Phthalate co-treated with diisobutyl phthalate co-treated with butylbenzyl phthalate] affects the expression of RAMP1 mRNA (PMID 39150890)
- [diethyl phthalate co-treated with Diethylhexyl Phthalate co-treated with diisononyl phthalate co-treated with Dibutyl Phthalate co-treated with diisobutyl phthalate co-treated with butylbenzyl phthalate] affects the expression of RARG mRNA (PMID 39150890)
- [diethyl phthalate co-treated with Diethylhexyl Phthalate co-treated with Dibutyl Phthalate co-treated with diisobutyl phthalate co-treated with diisononyl phthalate co-treated with butylbenzyl phthalate] results in decreased secretion of RARRES2 protein (PMID 38954831)
- [diethyl phthalate co-treated with Diethylhexyl Phthalate co-treated with diisononyl phthalate co-treated with Dibutyl Phthalate co-treated with diisobutyl phthalate co-treated with butylbenzyl phthalate] affects the expression of RASGEF1B mRNA (PMID 39150890)
- [diethyl phthalate co-treated with Diethylhexyl Phthalate co-treated with diisononyl phthalate co-treated with Dibutyl Phthalate co-treated with diisobutyl phthalate co-treated with butylbenzyl phthalate] affects the expression of RASL11B mRNA (PMID 39150890)
- [diethyl phthalate co-treated with Diethylhexyl Phthalate co-treated with Dibutyl Phthalate co-treated with diisobutyl phthalate co-treated with diisononyl phthalate co-treated with butylbenzyl phthalate] results in decreased secretion of RBP4 protein (PMID 38954831)
- [diethyl phthalate co-treated with Diethylhexyl Phthalate co-treated with diisononyl phthalate co-treated with Dibutyl Phthalate co-treated with diisobutyl phthalate co-treated with butylbenzyl phthalate] affects the expression of RBPMS mRNA (PMID 39150890)
- [diethyl phthalate co-treated with Diethylhexyl Phthalate co-treated with diisononyl phthalate co-treated with Dibutyl Phthalate co-treated with diisobutyl phthalate co-treated with butylbenzyl phthalate] affects the expression of RCAN2 mRNA (PMID 39150890)
- [diethyl phthalate co-treated with Diethylhexyl Phthalate co-treated with diisononyl phthalate co-treated with Dibutyl Phthalate co-treated with diisobutyl phthalate co-treated with butylbenzyl phthalate] affects the expression of RETSAT mRNA (PMID 39150890)
- [diethyl phthalate co-treated with Diethylhexyl Phthalate co-treated with diisononyl phthalate co-treated with Dibutyl Phthalate co-treated with diisobutyl phthalate co-treated with butylbenzyl phthalate] affects the expression of RGS2 mRNA (PMID 39150890)
- [diethyl phthalate co-treated with Diethylhexyl Phthalate co-treated with diisononyl phthalate co-treated with Dibutyl Phthalate co-treated with diisobutyl phthalate co-treated with butylbenzyl phthalate] affects the expression of RGS4 mRNA (PMID 39150890)
- [diethyl phthalate co-treated with Diethylhexyl Phthalate co-treated with diisononyl phthalate co-treated with Dibutyl Phthalate co-treated with diisobutyl phthalate co-treated with butylbenzyl phthalate] affects the expression of RHOX12 mRNA (PMID 39150890)
- [diethyl phthalate co-treated with Diethylhexyl Phthalate co-treated with diisononyl phthalate co-treated with Dibutyl Phthalate co-treated with diisobutyl phthalate co-treated with butylbenzyl phthalate] affects the expression of RNF125 mRNA (PMID 39150890)
- [diethyl phthalate co-treated with Diethylhexyl Phthalate co-treated with diisononyl phthalate co-treated with Dibutyl Phthalate co-treated with diisobutyl phthalate co-treated with butylbenzyl phthalate] affects the expression of RNF145 mRNA (PMID 39150890)
- [diethyl phthalate co-treated with Diethylhexyl Phthalate co-treated with diisononyl phthalate co-treated with Dibutyl Phthalate co-treated with diisobutyl phthalate co-treated with butylbenzyl phthalate] affects the expression of RRAS2 mRNA (PMID 39150890)
- [diethyl phthalate co-treated with Diethylhexyl Phthalate co-treated with diisononyl phthalate co-treated with Dibutyl Phthalate co-treated with diisobutyl phthalate co-treated with butylbenzyl phthalate] affects the expression of SAA3 mRNA (PMID 39150890)
- [diethyl phthalate co-treated with Diethylhexyl Phthalate co-treated with diisononyl phthalate co-treated with Dibutyl Phthalate co-treated with diisobutyl phthalate co-treated with butylbenzyl phthalate] affects the expression of SAMD4B mRNA (PMID 39150890)
- [diethyl phthalate co-treated with Diethylhexyl Phthalate co-treated with diisononyl phthalate co-treated with Dibutyl Phthalate co-treated with diisobutyl phthalate co-treated with butylbenzyl phthalate] affects the expression of SCARA5 mRNA (PMID 39150890)
- [dimethyl phthalate co-treated with diethyl phthalate co-treated with Dibutyl Phthalate co-treated with butylbenzyl phthalate co-treated with Diethylhexyl Phthalate] results in increased expression of SCARB1 mRNA (PMID 35739735)
- [bisphenol A co-treated with Diethylhexyl Phthalate co-treated with Dibutyl Phthalate co-treated with butylbenzyl phthalate co-treated with diethyl phthalate co-treated with di-n-octyl phthalate co-treated with diisodecyl phthalate co-treated with diisononyl phthalate] results in increased expression of SCD1 mRNA (PMID 35739755)
- [diethyl phthalate co-treated with Diethylhexyl Phthalate co-treated with diisononyl phthalate co-treated with Dibutyl Phthalate co-treated with diisobutyl phthalate co-treated with butylbenzyl phthalate] affects the expression of SCD4 mRNA (PMID 39150890)
- [diethyl phthalate co-treated with Diethylhexyl Phthalate co-treated with diisononyl phthalate co-treated with Dibutyl Phthalate co-treated with diisobutyl phthalate co-treated with butylbenzyl phthalate] affects the expression of SCG5 mRNA (PMID 39150890)
- [diethyl phthalate co-treated with Diethylhexyl Phthalate co-treated with diisononyl phthalate co-treated with Dibutyl Phthalate co-treated with diisobutyl phthalate co-treated with butylbenzyl phthalate] affects the expression of SELENOP mRNA (PMID 39150890)
- [diethyl phthalate co-treated with Diethylhexyl Phthalate co-treated with diisononyl phthalate co-treated with Dibutyl Phthalate co-treated with diisobutyl phthalate co-treated with butylbenzyl phthalate] affects the expression of SEMA7A mRNA (PMID 39150890)
- [diethyl phthalate co-treated with Diethylhexyl Phthalate co-treated with diisononyl phthalate co-treated with Dibutyl Phthalate co-treated with diisobutyl phthalate co-treated with butylbenzyl phthalate] affects the expression of SERPINB1A mRNA (PMID 39150890)
- [diethyl phthalate co-treated with Diethylhexyl Phthalate co-treated with diisononyl phthalate co-treated with Dibutyl Phthalate co-treated with diisobutyl phthalate co-treated with butylbenzyl phthalate] affects the expression of SERPINB6B mRNA (PMID 39150890)
- [diethyl phthalate co-treated with Diethylhexyl Phthalate co-treated with diisononyl phthalate co-treated with Dibutyl Phthalate co-treated with diisobutyl phthalate co-treated with butylbenzyl phthalate] affects the expression of SERPINB9E mRNA (PMID 39150890)
- [diethyl phthalate co-treated with Diethylhexyl Phthalate co-treated with Dibutyl Phthalate co-treated with diisobutyl phthalate co-treated with diisononyl phthalate co-treated with butylbenzyl phthalate] results in decreased secretion of SERPINF1 protein (PMID 38954831)
- [diethyl phthalate co-treated with Diethylhexyl Phthalate co-treated with diisononyl phthalate co-treated with Dibutyl Phthalate co-treated with diisobutyl phthalate co-treated with butylbenzyl phthalate] affects the expression of SERPINF1 mRNA (PMID 39150890)
- [diethyl phthalate co-treated with Diethylhexyl Phthalate co-treated with diisononyl phthalate co-treated with Dibutyl Phthalate co-treated with diisobutyl phthalate co-treated with butylbenzyl phthalate] affects the expression of SFRP1 mRNA (PMID 39150890)
- [diethyl phthalate co-treated with Diethylhexyl Phthalate co-treated with diisononyl phthalate co-treated with Dibutyl Phthalate co-treated with diisobutyl phthalate co-treated with butylbenzyl phthalate] affects the expression of SFRP2 mRNA (PMID 39150890)
- [diethyl phthalate co-treated with Diethylhexyl Phthalate co-treated with diisononyl phthalate co-treated with Dibutyl Phthalate co-treated with diisobutyl phthalate co-treated with butylbenzyl phthalate] affects the expression of SH3BP4 mRNA (PMID 39150890)
- [diethyl phthalate co-treated with Diethylhexyl Phthalate co-treated with diisononyl phthalate co-treated with Dibutyl Phthalate co-treated with diisobutyl phthalate co-treated with butylbenzyl phthalate] affects the expression of SH3BP5 mRNA (PMID 39150890)
- [diethyl phthalate co-treated with Diethylhexyl Phthalate co-treated with diisononyl phthalate co-treated with Dibutyl Phthalate co-treated with diisobutyl phthalate co-treated with butylbenzyl phthalate] affects the expression of SH3BP5L mRNA (PMID 39150890)
